SMAC (DIABLO) binds to IAPs

Organism: Homo sapiens
Source: Reactome R-HSA-111463

Second mitochondria‑derived activator of caspases protein (SMAC, also known as direct IAP binding protein with low pI or DIABLO) in its dimeric form interacts and antagonizes X‑linked inhibitor of apoptosis protein (XIAP) by concurrently targeting both BIR2 and BIR3 domains of XIAP (Chai J et al. 2000; Liu Z et sl. 2000; Burke SP & Smith JB 2010). XIAP inhibits apoptosis by binding to and inhibiting the effectors caspase‑3 and ‑7 and an initiator caspase‑9 (Deveraux QL et al. 1997; Paulsen M et al. 2008). During apoptosis, SMAC (DIABLO) is released from the mitochondria (Du C et al. 2000). In the cytosol, SMAC binds to XIAP displacing it from caspase:XIAP complexes liberating the active caspases (Wu G et al. 2000; Abhari BA & Davoodi J 2008).
Evidence (PubMed): 12042762, 20957035, 11140637, 18619610, 10972280, 11140638, 18521960, 10929711, 9230442

Part of: SMAC, XIAP-regulated apoptotic response

Steps (the source gives no order):

Step 1: SMAC binds XIAP:Caspase-3
Equation: XIAP:CASP3 + SMAC dimer → DIABLO:XIAP:Caspase-3
Takes place in: cytosol
Binding of a dimeric SMAC (DIABLO) N‑terminal peptide with the BIR2 domain of XIAP effectively antagonizes inhibition of caspase‑3 by XIAP (Wu G et al. 2000; Chai J et al. 2000). SMAC (DIABLO) interacts with the BIR3 and then BIR2 domains of XIAP sequentially, and such dynamic interaction cooperatively neutralizes inhibition of caspase‑3 by the linker region of XIAP (Gao Z et al. 2007).
Where:
  XIAP:CASP3 = complex of Caspase-3, 2 XIAP
  Caspase-3 = complex of 2 Caspase-3 heterodimer
  Caspase-3 heterodimer = complex of CASP3(29-175), CASP3(176-277)
  SMAC dimer = complex of 2 DIABLO
  DIABLO:XIAP:Caspase-3 = complex of XIAP:CASP3, SMAC dimer
Evidence (PubMed): 17724022, 14960576, 11257231, 10972280, 11140638, 9230442
Follows, from another pathway: Release of SMAC (DIABLO) from mitochondria (in Release of apoptotic factors from the mitochondria)
Leads on, in another pathway, to: Dissociation of Caspase-3 from DIABLO:XIAP:Caspase-3 (in SMAC(DIABLO)-mediated dissociation of IAP:caspase complexes); Caspase-mediated cleavage of E-Cadherin (in Apoptotic cleavage of cell adhesion proteins)

Step 2: SMAC binds XIAP within apoptosome
Equation: XIAP:apoptosome + SMAC dimer → APAF1:CYCS:CASP9:XIAP:SMAC
Takes place in: cytosol
X linked inhibitor of apoptosis protein (XIAP) associates with the active caspase 9 (CASP9) within the APAF1 apoptosome complex. XIAP consists of three baculoviral IAP repeat (BIR) domains and a COOH terminal RING domain (Duckett CS et al. 1996). The BIR3 region of XIAP binds to the amino terminus of the linker peptide on the small subunit of CASP9, which becomes exposed after proteolytic processing of procaspase 9 at Asp315 (Srinivasula SM et al. 2001). SMAC (DIABLO) competes with CASP9 for binding to BIR3 domain of XIAP promoting the release of XIAP from the CASP9:apoptosome complex (Du et al. 2000; Liu Z et al. 2000; Srinivasula SM et al. 2001).
Where:
  XIAP:apoptosome = complex of CYCSC:APAF1:CASP9, 2 XIAP
  CYCSC:APAF1:CASP9 = complex of 7 APAF1:CYCS, 2 Cleaved Caspase-9
  APAF1:CYCS = complex of CYCS, APAF1
  Cleaved Caspase-9 = complex of CASP9(331-416), CASP9 p35
  APAF1:CYCS:CASP9:XIAP:SMAC = complex of DIABLO:XIAP, CYCSC:APAF1:CASP9
  DIABLO:XIAP = complex of SMAC dimer, 2 XIAP
Evidence (PubMed): 11084335, 11140637, 14960576, 8654366, 10929711, 11242052
Follows, from another pathway: Release of SMAC (DIABLO) from mitochondria (in Release of apoptotic factors from the mitochondria)
Leads on, in another pathway, to: Dissociation of DIABLO:XIAP from the apoptosome complex (in SMAC(DIABLO)-mediated dissociation of IAP:caspase complexes)

Step 3: SMAC (DIABLO) binds XIAP
Equation: SMAC dimer + 2 XIAP → DIABLO:XIAP
Takes place in: cytosol
Second mitochondria derived activator of caspase/direct inhibitor of apoptosis binding protein with low pI (SMAC, also known as DIABLO) is normally a mitochondrial protein but is released into the cytosol when cells undergo apoptosis (Du C et al. 2000). Mitochondrial import and cleavage of its signal peptide are required for SMAC to gain its apoptotic activity (Du C et al. 2000). In vitro studies revealed that dimerization was required for its function, while monomerization of cytosolic mature SMAC attenuated interaction with XIAP (Chai J et al. 2000; Burke SP & Smith JB 2010). Moreover, SMAC dimer showed high stability in vitro as measured by high hydrostatic pressure, low and high temperatures, and chemical denaturation (Goncalves RB et al. 2008). Binding of SMAC (DIABLO) to the BIR3 region of X linked inhibitor of apoptosis protein (XIAP) competitively inhibits binding of XIAP to caspase 9, while binding to the BIR2 region sterically hinders the interaction of XIAP with CASP3 and CASP7 (Srinivasula SM et al. 2001; Abhari BA & Davoodi J 2008).
Evidence (PubMed): 20957035, 18307314, 18619610, 11257231, 11140638, 10972280, 10929711, 11242052
Follows, from another pathway: Release of SMAC (DIABLO) from mitochondria (in Release of apoptotic factors from the mitochondria)

Step 4: SMAC binds XIAP:Caspase-7
Equation: SMAC dimer + XIAP:Caspase-7 → SMAC:XIAP:Caspase-7
Takes place in: cytosol
The linker region preceding BIR2 of XIAP is responsible for the inhibition of caspase‑3 and ‑7, which is further stabilized by interaction with the BIR2 domain itself (Scott et al. 2005). Binding of a dimeric SMAC (DIABLO) N‑terminal peptide with the BIR2 domain of XIAP effectively antagonized inhibition of caspase‑7 by XIAP (Wu G et al. 2000; Chai J et al. 2000).
Where:
  XIAP:Caspase-7 = complex of Caspase-7, 2 XIAP
  Caspase-7 = complex of 2 caspase-7 heterodimer
  caspase-7 heterodimer = complex of CASP7(24-198), CASP7(207-303)
  SMAC:XIAP:Caspase-7 = complex of SMAC dimer, XIAP:Caspase-7
Evidence (PubMed): 18619610, 14960576, 11257231, 10972280, 11140638, 9230442, 15650747
Follows, from another pathway: Release of SMAC (DIABLO) from mitochondria (in Release of apoptotic factors from the mitochondria)
Leads on, in another pathway, to: Dissociation of Caspase-7 from DIABLO:XIAP:Caspase-7 (in SMAC(DIABLO)-mediated dissociation of IAP:caspase complexes)

Genes (7): APAF1, CASP3, CASP7, CASP9, CYCS, DIABLO, XIAP